Pathway figure: Fine mapping of the major QTL for seed coat color in Brassica rapa var. Yellow Sarson by use of NIL populations and transcriptome sequencing for identification of the candidate genes
Paper: Fine mapping of the major QTL for seed coat color in Brassica rapa var. Yellow Sarson by use of NIL populations and transcriptome sequencing for identification of the candidate genes. Huiyan Zhao, et al. PLoS One. 2019;14(2):e0209982. PMC6361427, F8
Text mining of the figure suggests these Homo sapiens genes: COMT, CAD, PDC

Caption: These four pathways are shown with four different background colors. The down-regulated genes are marked as green and the up-regulated genes are marked as red. The other related biosynthetic pathways are placed in dotted boxes. PAL = phenylalanine ammonia lyase, C4H = Cinnamate-4-hydroxylase, C3H = Coumarate 3-hydroxylase, 4CL = 4-coumarate:CoA ligase, CCR = Cinnamoyl CoA reductase, CAD = Cinnamyl alcohol dehydrogenase, CCoA-OMT = Caffeoyl CoA O-methyltransferase, F5H = Ferulate 5-hydroxylase, COMT = Caffeic acid/5-hydroxyferulic acid O-methyltransferase, CHS = Chalcone synthase, CHI = Chalcone isomerase, F3H = Flavanone-3-hydroxylase, F3'H = Flavanone-3'-hydroxylase, DFR = Dihydroflavonol 4-reductase, LDOX = Leucoanthocyanidin dioxygenase, BAN = BANYULS, GT = Glucosyltransferase, CE = Condensing enzyme, AHA10 = Autoinhibited H(+)-ATPase isoform 10, TT = Transparent testa, ACC = acetyl-CoA carboxylase, PDC = Pyruvate dehydrogenase kinase, FA = Fatty acids, LACS = Long-chain acyl-CoA synthetase, CYP = Cytochrome P450 family, RWP1 = Reduced levels of wall-bound phenolics 1, HTH = fatty acid omega-hydroxy dehydrogenase, PXG = peroxygenase, ABC = ATP-binding cassette family.
